PMS2 (Homo sapiens): relations recorded in Comparative Toxicogenomics Database
Pathway Commons computed the links between genes from records about chemicals. Many just mean that two genes share a chemical or a treatment in the cited papers.

PMS2 is affected by 17beta-estradiol [PMID 22082530]; 5-aza-2'-deoxycytidine [PMID 22082530]; Arsenic Trioxide [PMID 22521957]; N(alpha)-methyl-L-tryptophan [PMID 31054353]; N-methyl-N-nitrosourea [PMID 16204460]; Resveratrol [PMID 23557933]; acrolein [PMID 32699268]; alpha-pinene [PMID 32699268]; aristolochic acid A [PMID 33212167]; benzo[a]pyrene [PMID 22228805, 28461126]; cisplatin [PMID 21064154, 27392435]; cylindrospermopsin [PMID 24921660]; ethanol [PMID 11566570]; myristicin [PMID 24792648]; ozone [PMID 32699268]; perfluorononanoic acid [PMID 32588087]; raloxifene hydrochloride [PMID 16202921]; temozolomide [PMID 20980775]; tetrachloromethane [PMID 11566570]; volatile organic compound [PMID 32699268].
PMS2 is in a complex with MLH1 [PMID 7892206, 9469823, 10748105, 10748159, 11427529, 11441019 and 2 more]; MSH2 [PMID 9469823, 10748159, 11441019, 16204460].